Organism: Trichormus variabilis (strain ATCC 29413 / PCC 7937) (Anabaena variabilis)

Sub-pathway: N-acetyl-alpha-D-glucosamine 1-phosphate from alpha-D-glucosamine 6-phosphate (route II)
Step 2 of 2: Bifunctional protein GlmU, gene glmU (Ava_1776), UniProt Q3MC88, EC 2.7.7.23, 2.3.1.157
  alpha-D-glucosamine 1-phosphate + acetyl-CoA = N-acetyl-alpha-D-glucosamine 1-phosphate + CoA + H(+) [RHEA:13725]
  N-acetyl-alpha-D-glucosamine 1-phosphate + UTP + H(+) = UDP-N-acetyl-alpha-D-glucosamine + diphosphate [RHEA:13509]
  Cofactors: Mg(2+)
  Location: Cytoplasm
  Evidence for the pathway: by sequence model

Sub-pathway: UDP-N-acetyl-alpha-D-glucosamine from N-acetyl-alpha-D-glucosamine 1-phosphate
Step 1 of 1: Bifunctional protein GlmU, gene glmU (Ava_1776), UniProt Q3MC88, EC 2.7.7.23, 2.3.1.157
  alpha-D-glucosamine 1-phosphate + acetyl-CoA = N-acetyl-alpha-D-glucosamine 1-phosphate + CoA + H(+) [RHEA:13725]
  N-acetyl-alpha-D-glucosamine 1-phosphate + UTP + H(+) = UDP-N-acetyl-alpha-D-glucosamine + diphosphate [RHEA:13509]
  Cofactors: Mg(2+)
  Location: Cytoplasm
  Evidence for the pathway: by sequence model

Pathway: UDP-N-acetyl-alpha-D-glucosamine biosynthesis (nucleotide-sugar biosynthesis) in Trichormus variabilis (strain ATCC 29413 / PCC 7937) (Anabaena variabilis).
